Organism: Homo sapiens

Regulation collected from pathway and interaction resources:
- RRM2B (Ribonucleoside-diphosphate reductase subunit M2 B) activates [this gene product] [DIP, HINT, HPRD, Lit-BM-17, SIGNOR, SPIKE; PMID 12615712, 20159953, 33961781, 11517226, 14583450]
- E2F3 (Transcription factor E2F3) activates [this gene product] [ACSN, SPIKE, Wang; PMID 15014447, 18319725]
- E2F4 (Transcription factor E2F4) inhibits [this gene product] [ACSN, SPIKE; PMID 15574595, 18319725]
- E2F6 (Transcription factor E2F6) inhibits [this gene product] [ACSN, SPIKE; PMID 15574595, 18319725]
- CCNA2+CDK2 complex activates [this gene product] [SIGNOR; PMID 32712628]
- CDK2 (Cyclin-dependent kinase 2) acts on [this gene product] [PhosphoSite, REACH; PMID 32712628]
- DEPTOR+EEF1A1+MLST8+MTOR+PRR5+RICTOR complex activates [this gene product] [SIGNOR; PMID 34126361]
- MTOR (Serine/threonine-protein kinase mTOR) acts on [this gene product] [PhosphoSite; PMID 34126361]
- Signalling regulators without a cited paper, each activates [this gene product]: TFDP1, TFDP2, TFE3 [Wang]
- E2F4 (Transcription factor E2F4) induces transcription of [this gene product] [DoRothEA-A, ENCODE-proximal, HTRI, HTRIdb, PAZAR, RegNetwork, TRED, DoRothEA confidence A; PMID 17531812, 17671431]
- E2F1 (Transcription factor E2F1) induces transcription of [this gene product] [ARACNe-GTEx, RegNetwork, SIGNOR, TRED, TRRUST, DoRothEA confidence A; PMID 14618416]
- SP1 (Transcription factor Sp1) induces transcription of [this gene product] [ExTRI, GEREDB, NTNU.Curated; PMID 7557993]
- TFDP1 (Transcription factor Dp-1) induces transcription of [this gene product] [ARACNe-GTEx, SIGNOR, TRRUST, DoRothEA confidence A; PMID 14618416]
- THAP1 (THAP domain-containing protein 1) induces transcription of [this gene product] [ExTRI, NTNU.Curated; PMID 17003378]
- TP53 (Cellular tumor antigen p53) induces transcription of [this gene product] [ARACNe-GTEx, DoRothEA-A, ORegAnno, DoRothEA confidence A; PMID 15843459]
- Small molecules without a cited paper, each acts on [this gene product]: 119182, 135410875, 20279, 36314, 3657, 5311497, 60750, 6253, 657237 [CancerDrugsDB]
- Phosphorylation at Ser559 by CDK2 [PhosphoSite, REACH, SIGNOR; PMID 32712628]; CCNA2 [PhosphoSite, REACH, SIGNOR; PMID 32712628]
- Phosphorylation at Ser631 by EEF1A1 [PhosphoSite, SIGNOR; PMID 34126361]; DEPTOR [PhosphoSite, SIGNOR; PMID 34126361]; RICTOR [PhosphoSite, SIGNOR; PMID 34126361]; PRR5 [PhosphoSite, SIGNOR; PMID 34126361]; MLST8 [PhosphoSite, SIGNOR; PMID 34126361]; MTOR [PhosphoSite, SIGNOR; PMID 34126361]
- Binding partners, no direction known: KAT5 [HINT, Lit-BM-17; PMID 20159953, 33961781, 26186194]; LRIF1 [HPRD, SPIKE; PMID 16169070]; [this gene product] [DIP, HINT, HPRD, IntAct; PMID 17726094, 21336276, 11781084, 12578384, 26488902, 26727048, 28716944, 29460780, 25416956]; RRM2 [DIP, HINT, HPRD, IntAct, Lit-BM-17, SPIKE; PMID 12615712, 17726094, 21336276, 11781084, 20159953, 22632967, 33961781, 14583450, 16189514]

Intercellular roles and location: intracellular, receptor

Target: RRM1
Identifier: P23921
Protein name: Ribonucleoside-diphosphate reductase large subunit